RHEA:47776: guanosine(1145) in 16S rRNA + S-adenosyl-L-methionine = 2'-O-methylguanosine(1145) in 16S rRNA + S-adenosyl-L-homocysteine + H(+)

Left side:
- guanosine(1145) in 16S rRNA: GENERIC:11909; reactive part GMP residue (CHEBI:74269, position 1145)
- S-adenosyl-L-methionine [S-adenosyl-L-methionine zwitterion]: CHEBI:59789; formula C15H23N6O5S, charge 1; SMILES C[S+](CC[C@H]([NH3+])C(=O)[O-])C[C@H]1O[C@@H](n2cnc3c(N)ncnc32)[C@H](O)[C@@H]1O
Right side:
- 2'-O-methylguanosine(1145) in 16S rRNA: GENERIC:11910; reactive part 2'-O-methylguanosine 5'-phosphate residue (CHEBI:74445, position 1145)
- S-adenosyl-L-homocysteine [S-adenosyl-L-homocysteine zwitterion]: CHEBI:57856; formula C14H20N6O5S, charge 0; SMILES Nc1ncnc2c1ncn2[C@@H]1O[C@H](CSCC[C@H]([NH3+])C(=O)[O-])[C@@H](O)[C@H]1O
- H(+) [hydron]: CHEBI:15378; formula H, charge 1; SMILES [H+]
Reaction SMILES (left to right): *O[C@H]1[C@@H](O)[C@H](N2C=NC3=C2N=C(N)NC3=O)O[C@@H]1COP(*)(=O)[O-].C[S+](CC[C@H]([NH3+])C(=O)[O-])C[C@H]1O[C@@H](N2C=NC3=C2N=CN=C3N)[C@H](O)[C@@H]1O>>*O[C@H]1[C@@H](OC)[C@H](N2C=NC3=C2N=C(N)NC3=O)O[C@@H]1COP(*)(=O)[O-].NC1=NC=NC2=C1N=CN2[C@@H]1O[C@H](CSCC[C@H]([NH3+])C(=O)[O-])[C@@H](O)[C@H]1O.[H+]
Status: approved, chemically balanced.
Gene Ontology function: GO:0062105 RNA 2'-O-methyltransferase activity
Specific form of: a ribonucleotide in rRNA + S-adenosyl-L-methionine = a 2'-O-methylribonucleotide in rRNA + S-adenosyl-L-homocysteine + H(+) (RHEA:48628)

Enzymes curated in Swiss-Prot (2 proteins, 2 organisms):
- Homo sapiens (Human): MRM1, rRNA methyltransferase 1, mitochondrial (Q6IN84; curator inference; PMID:25074936, PMID:35177605)
- Mus musculus (Mouse): Mrm1, rRNA methyltransferase 1, mitochondrial (Q99J25; by similarity)

Literature: PMID:25074936
